iECO111_1330: Reactions with no subsystem
Organism: Escherichia coli O111:H- str. 11128
11 reactions and 9 genes.

reaction | equation | compartment | EC | gene rule | PMID
NTP7: Nucleoside-triphosphatase (UTP) | H2O + UTP → H+ + Phosphate + UDP | cytosol | 3.6.1.39, 3.6.1.5, 3.1.3.2, 3.6.1.15 | ntpd2 | -
GLCTR3: Glucosyltransferase III (LPS core synthesis) | Glucosyl-galactosyl-glucosyl-inner core oligosaccharide lipid A + UDPglucose → Glucosyl-glucosyl-galactosyl-glucosyl-inner core oligosaccharide lipid A + H+ + UDP | cytosol | - | ECO111_4449 | -
URFGTT | 2-Octaprenyl-6-methoxy-1,4-benzoquinone + S-Adenosyl-L-methionine → 2-Octaprenyl-3-methyl-6-methoxy-1,4-benzoquinone + S-Adenosyl-L-homocysteine + H+ | cytosol | 2.1.1.163, 2.1.1.201 | ubiE | -
SBDH: L-sorbosone dehydrogenase | NADP+ + D-Sorbitol 6-phosphate → H+ + NADPH + Sorbose 1-phosphate | cytosol | - | ECO111_4834 | -
G3PCT: Glycerol-3-phosphate cytidylyltransferase | CTP + Glycerol 3-phosphate + H+ → CDPglycerol C12H19N3O13P2 + Diphosphate | cytosol | 2.7.7.39 | ECO111_0266 | -
RAFH: Raffinose hydrolyzing enzyme | H2O + Raffinose C18H32O16 → D-Fructose + Melibiose | cytosol | 3.2.1.26 | ECO111_3098 | -
DMALRED: (S)-Malate:(acceptor) oxidoreductase | FAD + L-Malate → FADH2 + Oxaloacetate | cytosol | 1.1.5.4 | mqo | -
AMMQT8_2: S-adenosylmethione:2-demethylmenaquinone methyltransferase | 2-Demethylmenaquinone 8 + S-Adenosyl-L-methionine → S-Adenosyl-L-homocysteine + H+ + Menaquinone 8 | cytosol | - | ubiE | -
CELLBpts_1: Cellobiose transport via PEP:Pyr PTS | Cellobiose [extracellular space] + Phosphoenolpyruvate [cytosol] → 6-Phospho-beta-D-glucosyl-(1,4)-D-glucose [cytosol] + Pyruvate [periplasm] | several | - | ECO111_1934 | -
FFSD: Beta-fructofuranosidase | H2O + Sucrose 6-phosphate → D-Fructose + D-Glucose 6-phosphate | cytosol | 3.2.1.26 | ECO111_3098 | -
LYSAM: Lysine 2,3-aminomutase | L-Lysine → (3S)-3,6-Diaminohexanoate | cytosol | 5.4.3.2 | yjeK | -

Genes: ntpd2, ECO111_4449, ubiE, ECO111_4834, ECO111_0266, ECO111_3098, mqo, ECO111_1934, yjeK